Reaction: D-Ribose 5-triphosphate + H2O = diphosphate + aldehydo-D-ribose 5-phosphate
Not balanced or not checked.
Compounds:
- D-Ribose 5-triphosphate (MNXM1137144; sabiorkM:1472)
- H2O (WATER; mnx:WATER), H2O, charge 0, SMILES [H]O[H]
- diphosphate (MNXM11; chebi:33019), HO7P2, charge -3, SMILES [H]OP(=O)([O-])OP(=O)([O-])[O-]
- aldehydo-D-ribose 5-phosphate (MNXM1363911; chebi:58273), C5H9O8P, charge -2, SMILES O=C[C@H](O)[C@H](O)[C@H](O)COP(=O)([O-])[O-]

The same reaction in each source database:
- SABIO-RK: H2O + D-Ribose 5-triphosphate = Diphosphate + D-Ribose 5-phosphate

Names: alpha-D-ribose 1-methylphosphonate 5-triphosphate diphosphatase
EC numbers: 3.6.1.63 (alpha-D-ribose 1-methylphosphonate 5-triphosphate diphosphatase)
Source identifiers: SABIO-RK 15578
MetaNetX MNXR195001
